Reaction: IDH1 + Fab ID5 <-> Enzyme-ligand complex (SABIO-RK)

Homo sapiens: isocitrate dehydrogenase (NADP+) (EC 1.1.1.42), IDH1 (O75874). Source: Targeted rescue of cancer-associated IDH1 mutant activity using an engineered synthetic antibody (PMID 28373671).
  - Fab ID5 + IDH1 => Enzyme-ligand complex